# receptor-type tyrosine-protein phosphatase T
KEGG ortholog K13297
Symbol: PTPRT
EC: 3.1.3.48

## Functional classification
* KEGG Orthology (KO) > Brite Hierarchies > Protein families: metabolism > Protein phosphatases and associated proteins
* Enzymes > 3. Hydrolases > 3.1  Acting on ester bonds > 3.1.3  Phosphoric-monoester hydrolases > 3.1.3.48  protein-tyrosine-phosphatase
* Protein phosphatases and associated proteins > Protein tyrosine phosphatases (PTPs) > Class I PTPs (Classical) > Receptor PTPs

## Genes in model organisms
* Homo sapiens (human): PTPRT
* Mus musculus (house mouse): Ptprt
* Rattus norvegicus (rat): Ptprt
* Danio rerio (zebrafish): ptprt

## Cross-references
* GO: 0005001

## References
* Besco JA et al. Intracellular substrates of brain-enriched receptor protein tyrosine phosphatase rho (RPTPrho/PTPRT). Brain Res 1116:50-7 (2006) doi:10.1016/j.brainres.2006.07.122
* Lim SH et al. Synapse formation regulated by protein tyrosine phosphatase receptor T through interaction with cell adhesion molecules and Fyn. EMBO J 28:3564-78 (2009) doi:10.1038/emboj.2009.289
